EC 3.3.2.9: microsomal epoxide hydrolase (BRENDA) (part 6 of 6)
Reaction: 1-(4-methoxyphenyl)-N-methyl-N-[(3-methyloxetan-3-yl)methyl]methanamine + H2O = 2-({[(4-methoxyphenyl)methyl](methyl)amino}methyl)-2-methylpropane-1,3-diol

Peng, H.; Zhu, Q.S.; Zhong, S.; Levy, D. Transcription of the human microsomal epoxide hydrolase gene (EPHX1) is regulated by PARP-1 and histone H1.2. association with sodium-dependent Bile acid transport (2015), PLoS ONE, 10, e0125318 .
Organisms: Homo sapiens
Protein: EPHX1 (P07099) (Amish population)
Function: malfunction (95% decrease in microsomal epoxide hydrolase expression levels is associated with a decrease in bile acid transport and severe hypercholanemia. EPHX1 transcription is significantly inhibited by two heterozygous mutations observed in the Old Order Amish population that present numerous hypercholanemic subjects in the absence of liver damage suggesting a defect in bile acid transport into the hepatocyte. High frequency of the H1.2 site polymorphism in the Amish population results in a potential genetic predisposition to hypercholanemia); physiological function (microsomal epoxide hydrolase (mEH) is a bifunctional protein that plays a central role in the metabolism of numerous xenobiotics as well as mediating the sodium-dependent transport of bile acids into hepatocytes. These compounds are involved in cholesterol homeostasis, lipid digestion, excretion of xenobiotics and the regulation of several nuclear receptors and signaling transduction pathways. The type I form of microsomal epoxide hydrolase (mEH) is expressed on the hepatocyte endoplasmic reticulum membrane plays a central role in the metabolism of numerous xenobiotics. The type II form is targeted to the plasma membrane where it can mediate the sodium-dependent transport of bile acids in parallel with the sodium-taurocholate cotransporting protein (Ntcp))
Localisation: endoplasmic reticulum membrane (type I enzyme form, microsomal epoxide hydrolase (mEH) is expressed on the hepatocyte endoplasmic reticulum membrane in two distinct topological orientations); microsome; plasma membrane (type II enzyme form)
Source tissue: Hep-G2 cell; hepatocyte; liver
Variants: genotype analysis of the EPHX1 intron 1 polymorphism in the Lancaster County Old Order Amish population, identification of heterozygous mutations in human EPHX1 that result in a 95% decrease in mEH expression levels. EPHX1 transcription is significantly inhibited by two heterozygous mutations observed in the Old Order Amish population that present numerous hypercholanemic subjects in the absence of liver damage suggesting a defect in bile acid transport into the hepatocyte. The identity of the regulatory proteins binding to these sites, established using biotinylated oligonucleotides in conjunction with mass spectrometry is poly(ADP-ribose)polymerase-1 (PARP-1) (bound to the EPHX1 proximal promoter) and a linker histone complex, H1.2/Aly (bound to a regulatory intron 1 site). High frequency of the H1.2 site polymorphism in the Amish population results in a potential genetic predisposition to hypercholanemia
Subunits: x * 48000
Cloning: gene EPHX1, sequencing of the EPHX1 5' region (-784/-1), 9 exons, intron 1, exon intron boundaries and the 3' untranslated region, analysis of EPHX1 transcriptional activity mediated by the proximal promoter region in HepG2 cells
Names used: EPHX1; mEH; Microsomal epoxide hydrolase

Saenz-Mendez, P.; Katz, A.; Perez-Kempner, M.L.; Ventura, O.N.; Vazquez, M. Structural insights into human microsomal epoxide hydrolase by combined homology modeling, molecular dynamics simulations, and molecular docking calculations (2017), Proteins, 85, 720-730 .
Organisms: Homo sapiens
Protein: EPHX1 (P07099)
Reaction and mechanism: cis-stilbene oxide + H2O = (1R,2R)-1,2-diphenylethane-1,2-diol (ring-opening reaction mechanism, overview)
Substrates and products: styrene oxide + H2O -> 1-phenylethane-1,2-diol
Inhibitors (-): valpromide
Function: homology structure modeling of human microsomal epoxide hydrolase using multiple templates, catalytic triad consits of Asp-His-Glu, and role of the oxyanion hole and the conserved motif (HGXP) in epoxide hydrolases, overview. Proposed mechanism for the ring-opening reaction catalyzed by mEH, analysis of substrate-enzyme interactions, docking and molecular dynamic simulation
Names used: EPHX1; mEH; Microsomal epoxide hydrolase

Bhattacharya, P.; Sen, N.; Hoyer, P.B.; Keating, A.F. Ovarian expressed microsomal epoxide hydrolase role in detoxification of 4-vinylcyclohexene diepoxide and regulation by phosphatidylinositol-3 kinase signaling (2012), Toxicol. Appl. Pharmacol., 258, 118-23 .
Organisms: Mus musculus, Rattus norvegicus, Rattus norvegicus Fischer 344
Protein: Ephx1 (Q9D379) [Mus musculus]; Ephx1 (P07687) [Rattus norvegicus, Rattus norvegicus Fischer 344]
Natural substrates and products: 4-vinylcyclohexene diepoxide + H2O -> 4-(1,2-dihydroxy)ethyl-1,2-dihydroxycyclohexane [Rattus norvegicus, Mus musculus, Rattus norvegicus Fischer 344]; 7,12-dimethylbenz[a]anthracene + 3 H2O -> 7,12-dimethylbenz[a]anthra-3,4-diol-1,2-epoxide [Mus musculus]
Substrates and products: microsomal epoxide hydrolase (mEH) has a wide substrate specificity [Mus musculus]; microsomal epoxide hydrolase (mEH) has wide a substrate specificity [Rattus norvegicus, Rattus norvegicus Fischer 344]
Inhibitors (-): Cyclohexene oxide (a post-natal day 4 Fischer 344 rat whole ovary culture system inhibition of mEH using cyclohexene oxide during VCD exposure results in a greater loss of primordial and small primary follicles relative to VCD-treated ovaries) [Rattus norvegicus]
Function: physiological function (the microsomal epoxide hydrolase plays a role in detoxification of 4-vinylcyclohexene diepoxide and is regulated by phosphatidylinositol-3 kinase signaling (PI3K). 4-Vinylcyclohexene diepoxide (VCD) is a metabolite of 4-vinylcyclohexene (VCH) which has the potential to be formed in the ovary through CYP2E1 activity. Functional role for mEH in the rat ovary involvement of PI3K signaling in regulation of ovarian xenobiotic metabolism by mEH) [Rattus norvegicus]; physiological function (the microsomal epoxide hydrolase plays a role in detoxification of 4-vinylcyclohexene diepoxide and is regulated by phosphatidylinositol-3 kinase signaling. 4-Vinylcyclohexene diepoxide (VCD) is a metabolite of 4-vinylcyclohexene (VCH) which has the potential to be formed in the ovary through CYP2E1 activity. The inactive tetrol metabolite (4-(1,2-dihydroxy)ethyl-1,2-dihydroxycyclohexane) can be formed in mouse ovarian follicles, potentially through detoxification action of mEH. mEH can bioactivate the ovotoxic chemical 7,12-dimethylbenz[a]anthracene (DMBA) to the more toxic compound, DMBA-3,4-diol-1,2-epoxide) [Mus musculus]
Expression: up-regulated (4-vinylcyclohexene diepoxide (VCD) increases mRNA and protein expression of microsomal epoxide hydrolase (mEH). mEH mRNA and enzyme activity expression are shown to increase in small pre-antral follicles of mouse ovaries following repeated daily dosing (15d) with VCD) [Mus musculus]; up-regulated (relative to controls, meh mRNA is increased on day 4 of 4-vinylcyclohexene diepoxide exposure, followed by increased mEH protein after 6 days. Inhibition of phosphatidyinositol-3 kinase signaling increases mEH mRNA and protein expression) [Rattus norvegicus]
Localisation: microsome [Rattus norvegicus, Mus musculus]
Source tissue: microsomal epoxide hydrolase (mEH) is expressed in multiple tissues, including the ovary [Rattus norvegicus, Mus musculus]; ovary [Mus musculus]; ovary (post-natal day 4, both primordial and small primary follicles) [Rattus norvegicus]
Cloning: gene Ephx1 or meh, quantitative RT-PCR expression analysis [Rattus norvegicus]
Names used: EPHX1 [Rattus norvegicus]; mEH [Rattus norvegicus, Mus musculus]; Microsomal epoxide hydrolase [Rattus norvegicus, Mus musculus]